MNXR180449: Alanine-Glyoxylate Aminotransferase

Reaction: pyruvate + glycine = glyoxylate + alanine
Mass and charge balanced.
Compounds:
- pyruvate (MNXM23; chebi:15361), C3H3O3, charge -1, SMILES CC(=O)C(=O)[O-]
- glycine (MNXM29; chebi:57305), C2H5NO2, charge 0, SMILES [NH3+]CC(=O)[O-]
- glyoxylate (MNXM69; chebi:36655), C2HO3, charge -1, SMILES O=CC(=O)[O-]
- alanine (MNXM733981; chebi:16449), C3H7NO2, charge 0, SMILES CC(N)C(=O)O
EC numbers: 2.6.1.44 (alanine--glyoxylate transaminase)

The same reaction in each source database:
- ModelSEED rxn33941 (Alanine-Glyoxylate Aminotransferase; JM_Cre_255): Glyoxalate + Alanine = Pyruvate + Glycine
- ModelSEED rxn33942 (Alanine-Glyoxylate Aminotransferase; JM_Cre_257): Glyoxalate + Alanine = Pyruvate + Glycine
